MNXR97638: DATP transport via ADP antiport

Reaction: dATP (MNXM286) [side 1] + ADP (MNXM40333) [side 2] = dATP (MNXM286) [side 2] + ADP (MNXM40333) [side 1]
Mass and charge balanced. Transport between compartments.

The same reaction in each source database:
- BiGG DNDPt1m (DATP transport via ADP antiport): ADP C10H12N5O10P2 [cytosol] + DATP C10H12N5O12P3 [mitochondrion] = DATP C10H12N5O12P3 [cytosol] + ADP C10H12N5O10P2 [mitochondrion]
- Rhea 73699: dATP(out) + ADP(in) = dATP(in) + ADP(out)
- ModelSEED rxn34167 (JM_Cre_751): ADP [inside] + dATP [outside] = ADP [outside] + dATP [inside]
- ModelSEED rxn34168 (JM_Cre_753): ADP [inside] + dATP [outside] = ADP [outside] + dATP [inside]
- VMH DNDPt1m: ADP [mitochondrion] + dATP [cytosol] => ADP [cytosol] + dATP [mitochondrion]
